formycin
Mesocricetus auratus, Comparative Toxicogenomics Database, MeSH C034550

Interactions in context:
- formycin promotes the reaction [Glucose results in increased secretion of INS protein] (PMID 22664483)
- triphenyltin chloride inhibits the reaction [formycin promotes the reaction [Glucose results in increased secretion of INS protein]] (PMID 22664483)
